Pathway figure: Main pathway of mitophagy in SIMI
Paper: The Role of Mitochondrial Dysfunction and Inflammatory Response in the Pathogenesis of Sepsis-Induced Myocardial Injury: A Mechanistic Study. An-Bu Liu, et al. J Inflamm Res. 2025;18(NA). PMC12582404, F3
Candidate Homo sapiens genes, from OCR of the figure and alias matching: MUL1, PINK1, OPTN, ULK1, BNIP3, FUNDC1

Caption: Main pathway of mitophagy in SIMI. Mitophagy primarily consists of two pathways: the ubiquitin-dependent pathway and the ubiquitin-independent pathway. In the ubiquitin-dependent pathway, stress-induced mitochondrial membrane potential depolarization leads to the accumulation of PINK1 on the outer mitochondrial membrane (OMM), where it activates the E3 ligase activity of Parkin. Subsequently, Parkin ubiquitinates outer mitochondrial membrane proteins, and the ubiquitin chains are further phosphorylated by PINK1. The phosphorylated ubiquitin-modified outer membrane proteins are then recognized by autophagy adaptors, such as OPTN, which initiate the mitophagy process. Additionally, PINK1 can directly recruit autophagy adaptors like OPTN to the mitochondria via ubiquitin phosphorylation, thereby promoting mitophagy. In the ubiquitin-independent pathway, proteins located in the outer mitochondrial membrane, such as BNIP3, FUNDC1, and Bcl2-L-13, as well as cardiolipin in the IMM, can bind to LC3 and subsequently initiate mitophagy. Blue and black colored arrows present for direct processes. Black colored dotted squared box present for ub dependent pathways or ub independent pathways
